Automatic matches of the figure's words to Homo sapiens gene names (unchecked): RPL23AP2, LRP5L, CYP4F3, CYP4F8, TAF5L

Caption: Overall Representation of Integrative analysis. Yellow coloured boxes represent lncRNAs and pink coloured boxes represent their cis‐ and trans‐regulating mRNA targets. Red coloured lines with heads represent targets whereas arrows represent the constituent of the relevant signalling pathways. The lncRNA RP11‐108F13.2, based on analysis, targets mRNA gene TAF5L, which regulates basal transcription factors pigment epithelium‐derived factor induced signalling and the GPCR) pathway, RPL23AP2 was found to target CYP4F3, CYP4F8 genes which regulate and Arachidonic acid(AA) metabolism and lncRNA AL022324.2 was observed to target LRP5L, AL022324.3 and Z99916.3, respectively Among them LRP5L acts in the regulation of the Wnt signalling pathway and the breast cancer pathway. While AL022324.3 and Z99916.3 were found as breast cancer targets, their complete annotation was not found. GPCR, G‐protein coupled receptorPathway analysis through different databases such as PathCards [], KEGG [] and literature search of the genes retrieved through integrative analysis was performed. A brief illustration of the pathways regulated by target genes is shown in Figure
Paper: Long non‐coding RNAs and their targets as potential biomarkers in breast cancer. Maryam Khalid, et al. IET Syst Biol. 2021 Sep;15(5):137-147. PMC8675856, F7
Pathway figure: Long non‐coding RNAs and their targets as potential biomarkers in breast cancer
